15-oxo-prostaglandin A1 (cpd41343) in ModelSEED biochemistry

formula C20H29O4, charge -1; SMILES CCCCCC(=O)/C=C/[C@H]1C=CC(=O)[C@@H]1CCCCCCC(=O)[O-]; InChIKey YKXHFAJZOFTAOC-DTXSUPOZSA-M

Synonyms: (13E)-9,15-dioxoprosta-10,13-dien-1-oate; 15-dehydro-prostaglandin A1; 15-dehydro-prostaglandin B1; 15-ketoprostaglandin A1; 15-oxoprostaglandin A1

MetaCyc CPD-22744, CPD-24260; ChEBI 85072

Formed in:
- NAD + prostaglandin A1 => NADH + H+ + 15-oxo-prostaglandin A1 (rxn51354)
- NAD + PGA1 => NADH + H+ + 15-oxo-prostaglandin A1 (rxn57323)
- NAD + Prostaglandin B1 <=> NADH + H+ + 15-oxo-prostaglandin A1 (rxn60607)